Organism: Cronobacter sakazakii (strain ATCC BAA-894) (Enterobacter sakazakii)

Sub-pathway: D-fructose 6-phosphate from N-acetylneuraminate
Step 5 of 5: Glucosamine-6-phosphate deaminase, gene nagB (ESA_02661), UniProt A7MQT6, EC 3.5.99.6
  alpha-D-glucosamine 6-phosphate + H2O = beta-D-fructose 6-phosphate + NH4(+) [RHEA:12172]
  Regulation: Allosterically activated by N-acetylglucosamine 6-phosphate (GlcNAc6P).
  Function: Catalyzes the reversible isomerization-deamination of glucosamine 6-phosphate (GlcN6P) to form fructose 6-phosphate (Fru6P) and ammonium ion.
  Evidence for the pathway: by sequence model

Pathway: N-acetylneuraminate degradation (amino-sugar metabolism) in Cronobacter sakazakii (strain ATCC BAA-894) (Enterobacter sakazakii).
